N(1)-methyl-4-pyridone-5-carboxamide
Homo sapiens, Comparative Toxicogenomics Database, MeSH C016590

N(1)-methyl-4-pyridone-5-carboxamide results in increased expression of mRNA:
- BEST1, RNY1, VCAM1 (PMID 38374343)

N(1)-methyl-4-pyridone-5-carboxamide results in increased expression of protein:
- VCAM1 (PMID 38374343)
